Operon: yidB
Species: Escherichia coli K-12 MG1655
Database: RegulonDB 14.5
Location: 3877067-3877465, reverse strand
Promoter sequences: the transcription start is the capital letter

Genes in order:
1. yidB (b3698): DUF937 domain-containing protein YidB

Transcription units:
- yidB; activated by GlaR. Weak evidence.
